succinylacetone
Caenorhabditis elegans, Comparative Toxicogenomics Database, MeSH C020804

Succinylacetone results in increased expression of mRNA:
- aip-1 (PMID 20351174)
